# Adhesion by Desmosome
Organism: Homo sapiens
Source: CellPhoneDB v5

Ligand -> receptor pairs (+ joins subunits):
1. DSG1 -> DSC2 (adhesion-adhesion; PMID 27298358)
2. DSG1 -> DSC1 (adhesion-adhesion; PMID 27298358)
3. DSG1 -> DSC3 (adhesion-adhesion; PMID 27298358)
4. DSC2 -> DSG2 (adhesion-adhesion; PMID 27298358)
5. DSC1 -> DSG2 (adhesion-adhesion; PMID 27298358)
6. DSG2 -> DSC3 (adhesion-adhesion; PMID 27298358)

Ligand-side genes: DSC1 (Desmocollin-1); DSC2 (Desmocollin-2); DSG1 (Desmoglein-1); DSG2 (Desmoglein-2)
Receptor genes: DSC1 (Desmocollin-1); DSC2 (Desmocollin-2); DSC3 (Desmocollin-3); DSG2 (Desmoglein-2)